EC 3.4.21.4: trypsin (BRENDA) (part 7 of 19)
Reaction: preferential cleavage: Arg-/-, Lys-/-

Inhibitors (-) (continued):
- Apios Americana trypsin inhibitor (AATI, strong inhibitor, complete inhibition with Apios Americana trypsin inhibitor bound to trypsin in a 1:2 molar ratio); Bos taurus [Zhang 2008a]
- Aprotinin; Bos taurus, Salmo salar, Sitophilus zeamais [Jung 2008, Larsen 2008, Silva 2010]
- Aprotinin (immobilized enzyme); Bos taurus [Shtelzer 1992]
- Aprotinin (very efficient inhibition of trypsin-1 and trypsin-2, but not of trypsin-4); Homo sapiens [Koistinen 2009]
- atropine (strongly diminishes trypsin activity in stressed animals); Mus musculus [Demaude 2009]
- AVNIPFKVHFRCKAAFC (a small trypsin inhibitor from the skin secretion of the frog Odorrana grahami, only inhibits the hydrolysis activity of trypsin on synthetic chromogenic substrate); Bos taurus [Li 2008]
- Ba2+; Sardinella aurita [Ben Khaled 2011]
- Ba2+ (27% inhibition at 5 mM); Sepia officinalis [Balti 2009]
- Bauhinia variegata var. variegata trypsin inhibitor (i.e. BvvTI, a Kunitz-type inhibitor from seeds of the Camels foot tree, Bauhinia variegata var. variegata. The inhibitor is also capable of significant inhibition of the proliferation of nasopharyngeal cancer CNE-1 cells in a selective way and of inhibiting anti-HIV-1 reverse transcriptase activity, overview); Homo sapiens [Fang 2010a]
- benzamidine; Bos taurus, Sus scrofa, Streptomyces griseus, Rattus norvegicus, Sitophilus zeamais [Compton 1986, Jeohn 1995, Page 2003, Reyda 2003, Silva 2010]
- benzamidine (1 mM, isoenzyme aT-I loses 90% of its activity, isoenzyme aT-II loses 93% of its activity); Engraulis japonicus [Ahsan 2001]
- benzamidine (5 mM, 17.9% residual activity); Channa argus [Zhou 2012]
- benzamidine (5 mM, 22% residual activity); Oncorhynchus tshawytscha [Kurtovic 2006]
- benzamidine (54% inhibition at 5 mM); Mustelus mustelus [Bougatef 2010]
- benzamidine (55% inhibition at 5 mM); Sepia officinalis [Balti 2009]
- benzamidine (72.0% inhibition of trypsin A, 95.4% of trypsin B, at 1 mM. 88.8% inhibition of trypsin A, 97.6% of trypsin B at 0.1 mM,); Lateolabrax japonicus [Cai 2011]
- benzamidine (80.2% inhibition); Pterygoplichthys disjunctivus [Villalba-Villalba 2013]
- benzamidine (99% inhibition at 1 mM); Colossoma macropomum [Marcuschi 2010]
- benzamidine (competitive inhibitor); Bos taurus [Krenkova 2009]
- benzamidine (complete inhibition); Sardinops caeruleus [Castillo-Yanez 2005]
- benzamidine (unspecific, weak inhibition); Bos taurus [Rauh 2002]
- benzylamine; Bos taurus, salmon [Leiros 2004]
- benzyloxycarbonyl-amino(4-guanidinophenyl)methyl-bis(4-ethylphenyl)phosphonate (50% inhibition at 0.000017 mM, comparison with inhibitory effect on urokinase); Bos taurus [Sienczyk 2006]
- benzyloxycarbonyl-amino(4-guanidinophenyl)methyl-bis(4-isopropylphenyl)phosphonate (50% inhibition at 0.000061 mM, comparison with inhibitory effect on urokinase); Bos taurus [Sienczyk 2006]
- benzyloxycarbonyl-amino(4-guanidinophenyl)methyl-bis(4-methylthiophenyl)phosphonate (50% inhibition at 0.0000087 mM, comparison with inhibitory effect on urokinase); Bos taurus [Sienczyk 2006]
- benzyloxycarbonyl-amino(4-guanidinophenyl)methyl-bis(4-t-butylphenyl)phosphonate (50% inhibition at 0.000088 mM, comparison with inhibitory effect on urokinase); Bos taurus [Sienczyk 2006]
- bis(m-amidinosalicylidene-L-alaninato)iron(III); Bos taurus [Toyota 2001]
- bis(p-amidinosalicylidene-L-alaninato)iron(III); Bos taurus [Toyota 2001]
- bisphenol A (the secondary and tertiary structures of trypsin are altered by bisphenol S binding, which results in the loosening of the skeleton of the enzyme. Bisphenol S induces microenvironmental changes around tyrosine and tryptophan residues of trypsin. The activity of trypsin does not change remarkably with the increasing concentration of bisphenol S. The binding of bisphenol S to trypsin is a spontaneous process and hydrogen bonding and hydrophobic interactions play a vital role in stabilizing the bisphenol S-trypsin complex. The binding constants of bisphenol S with trypsin are 74200 (25°C) and 59100 L/mol (37°C)); Sus scrofa [Wang 2014]
- black gram trypsin inhibitor 1 (highly effective trypsin inhibitor, 87.5% of trypsin inhibitory activity of black gram trypsin inhibitor 1 is retained after treatment with 10 mM dithiothreitol for 2 hours, and the activity dwindles to 12.5% after treatment with 100 mM dithiothreitol for 2 hours); Bos taurus [Cheung 2009]
- black gram trypsin inhibitor 2 (highly effective trypsin inhibitor, the trypsin inhibitory activity of black gram trypsin inhibitor 2 is unaffected after exposure to 100 mM dithiothreitol for 2 hours); Bos taurus [Cheung 2009]
- black gram trypsin inhibitor 3 (highly effective trypsin inhibitor, in the presence of 10 mM dithiothreitol trypsin inhibitory of black gram trypsin inhibitor 3 drops to 57.1% after 1 h and becomes undetectable after 2 hours, while treatment of 100 mM dithiothreitol for 1 h has the same effect); Bos taurus [Cheung 2009]
- Bovine pancreatic trypsin inhibitor; Bos taurus [Legowska 2009, Izumikawa 2008, Islam 2008]
- Bovine pancreatic trypsin inhibitor (BPTI, a natural non-specific serine protease inhibitor which possesses the ability to inhibit trypsin, the inhibitory activity of recombinant BPTI against trypsin is the same as natural BPTI, the trade name is aprotinin); Rattus norvegicus [Yang 2008]
- Bovine pancreatic trypsin inhibitor (also known as aprotinin. At the lowest aprotinin concentration of 0.000625 mg, the residual trypsin obtained in neonate larvae of shoot borer, internode borer and top borer is 33.6, 24.8 and 9.3%, respectively. The residual trypsin for third instar of shoot borer, internode borer and top borer at the lowest aprotinin concentration of 0.000125 mg is 55.0, 65.0 and 20.7%, respectively. The amount of aprotinin needed to bring about 50% inhibition of gut proteinases of third instar larvae is 0.00025 mg for shoot borer and 0.0025 mg for internode borer whereas 0.000125 mg is sufficient to bring about nearly 80% inhibition in top borer.); Scirpophaga excerptalis [Christy 2009]
- Bovine pancreatic trypsin inhibitor (i.e. BPTI or aprotinin, influence of temperature on the relationship between structure and dynamics of the inhibitor protein, calculations and X-ray crystal structure of BPTI at 1.5 A resolution, global diffusion and internal motions, overview); Bos taurus [Appavou 2009]
- Bovine pancreatic trypsin inhibitor BPTI; Bos taurus [Oda 2008]
- bovine secretory inhibitors (A and B); Canis lupus familiaris [Ohlsson 1973]
- Bowman-Birk inhibitor; Sitophilus zeamais [Silva 2010]
- Bowman-Birk inhibitor (double-headed native trypsin/chymotrypsin inhibitor in soybeans, which inhibits trypsin and chymotrypsin in a non-competitive manner, 78% reduced activity in the presence of 0.0005 mM Bowman-Birk inhibitor); Drosophila melanogaster [Pilpel 2008]
- BPTI-20st (simplified variant of bovine pancreatic trypsin inhibitor containing 20 alanines, retains a wild type level of trypsin inhibitory activity); Bos taurus [Islam 2008]
- BPTI-[5,55]st (single-disulfide-bonded variant of bovine pancreatic trypsin inhibitor, retains a wild type level of trypsin inhibitory activity); Bos taurus [Islam 2008]
- captopril (feeding angiotensin converting enzyme inhibitor captopril down-regulates trypsin activity in the larval gut, injecting third instar larvae with a combination of Aedes aegypti trypsin-modulating oostatic factor and captopril downregulates trypsin biosynthesis in the larval gut); Spodoptera littoralis [Lemeire 2008]
- Cd2+ (10 mM, 48% inhibition); Cirrhinus mrigala [Khangembam 2015]
- chymostatin; Lymantria dispar, Sus scrofa [Valaitis 1995, Jeohn 1995]
- clispin (a Clitocybe nebularis trypsin inhibitor variant, recombinantly expressed in Escherichia coli, highly specific towards trypsin, fast-acting, and tight-binding. Molecular cloning of the gene and cDNA encoding cnispin, overview); Homo sapiens [Avanzo 2009]
- Clitocybe nebularis trypsin inhibitor (CnSPI, several inhibitor variants, separation by trypsin affinity chromatography. Possible regulatory role for CnSPIs in the endogenous proteolytic system of Clitocybe nebularis. Isolation from frozen fruiting bodies or basidiocarps); Homo sapiens [Avanzo 2009]
- cMCoTI-II; Bos taurus [Garcia Boy 2009]
- Co2+; Sardinella aurita [Ben Khaled 2011]
- Co2+ (10 mM, 31.6% inhibition); Cirrhinus mrigala [Khangembam 2015]
- Co2+ (48% inhibition at 5 mM); Sepia officinalis [Balti 2009]
- CRC 220; Fusarium oxysporum [Dullweber 2001]
- Cu2+; Sardinella aurita [Ben Khaled 2011]
- Cu2+ (14% inhibition at 5 mM); Boops boops [Barkia 2009]
- Cu2+ (68% inhibition at 5 mM); Sepia officinalis [Balti 2009]
- cyclic SFTI (i.e. cSFTI, modified sunflower trypsin inhibitor 1, SFTI-1, generated by Fmoc-based automated synthesis); Bos taurus [Garcia Boy 2009]
- DFP; Lymantria dispar, Sus scrofa [Valaitis 1995, Jeohn 1995]
- dithiothreitol (1 mM, no residual activity); Oreochromis niloticus [Unajak 2012]
- DMTI-II (trypsin inhibitor from seeds of Dimorphandra mollis. The inhibitory activity is stable over a wide range and in the presence of DTT); Bos taurus [Mello 2002]
- domesticated soybean inhibitor (SBTI); Sus scrofa [Zhang 2009]
- DOTA-SFTI (modified sunflower trypsin inhibitor 1, SFTI-1, labeled, generated by Fmoc-based automated synthesis); Bos taurus [Garcia Boy 2009]
- E-64 (0.02 mM, 19.5% residual activity); Channa argus [Zhou 2012]
- E-64 (18.3% inhibition of trypsin A, 11.1% of trypsin B, at 0.001 mM. 46.9% inhibition of trypsin A, 33.8% of trypsin B at 0.01 mM); Lateolabrax japonicus [Cai 2011]
- E64 (weak inhibition); Sitophilus zeamais [Silva 2010]
- Ecballium elaterium trypsin inhibitor II (EETI, a a model member of the knottin family, used for construction of libraries of EETI loop-substituted variants with diversity in both amino acid sequence and loop length, wild-type EETI or loop-substituted clones expressed from yeast, structure-function analysis, modelling, overview); Sus scrofa [Lahti 2009]
- EDTA; Sus scrofa [Jeohn 1995]
- EDTA (1 mM, 53.9% residual activity); Oreochromis niloticus [Unajak 2012]
- EDTA (10% inhibition at 2 mM); Albatrossia pectoralis [Klomklao 2009]
- EDTA (12% inhibition at 5 mM); Boops boops [Barkia 2009]
- EDTA (14.2% inhibition at 2 mM); Epinephelus coioides [Liu 2011]
- EDTA (50 mM, 88% residual activity); Oncorhynchus tshawytscha [Kurtovic 2006]
- EDTA (6.85% inhibition at 2 mM); Sarda sarda [Klomklao 2007]
- EDTA (a metalloenzyme inhibitor, 8% inhibition at 5 mM); Sardinella aurita [Ben Khaled 2011]
- EDTA (weak inhibition, 18% inhibition at 10 mM); Colossoma macropomum [Marcuschi 2010]
- enalapril (feeding angiotensin converting enzyme inhibitor enalapril down-regulates trypsin activity in the larval gut); Spodoptera littoralis [Lemeire 2008]
- ethylenediaminetetraacetic acid (partial); Thunnus tonggol [Klomklao 2006a]
- Gly-L-Arg-(2-amino butanoyl)-L-Thr-Nphe-L-Ser-L-Ile-L-Pro-L-Pro-L-Ile-(2-amino butanoyl)-L-Phe-L-Pro-L-Asp; Bos taurus [Legowska 2008]
- Gly-L-Arg-L-Cys-L-Thr-L-Lys-L-Ser-L-Ile-L-Pro-L-Pro-L-Ile-L-Cys-L-Phe-L-Pro-L-Asp (sun flower trypsin inhibitor SFTI-1); Bos taurus [Legowska 2009]
- Glycine max trypsin inhibitor (from raw soymilk, inhibition kinetics, overview); Bos taurus [Guerrero-Beltran 2009]
- Hg2+; Sus scrofa [Jeohn 1995]
- Hg2+ (10 mM, 85.7% inhibition); Cirrhinus mrigala [Khangembam 2015]
- Hg2+ (57% inhibition at 5 mM); Balistes capriscus [Jellouli 2009]
- Hg2+ (72% inhibition at 5 mM); Boops boops [Barkia 2009]
- Hg2+ (strong inhibition); Sardinella aurita [Ben Khaled 2011]
- HgCl2; Sesamia nonagrioides [Muhlia-Almazan 2008]
- I-ovalbumin (high affinity interaction of enzyme with I-ovalbumin, the product of a heating transition of ovalbumin which acts as a potent reversible serine proteinase inhibitor. Interaction is characterized by high kinetic association constants and low kinetic dissociation konstants); Bos taurus [Cuccioloni 2004]
- iodoacetic acid (16.5% inhibition at 1 mM; 1 mM, 16.5% inhibition); Epinephelus coioides [Liu 2011]
- K+ (10 mM, 16% inhibition); Cirrhinus mrigala [Khangembam 2015]
- Kunitz domain 1 of tissue factor pathway inhibitor-2; Bos taurus [Schmidt 2005b]
- Kunitz type trypsin inhibitor from Glycine max (isolated and purified from Korean large black soybeans cultivar, overview. Inhibits bovine trypsin, but also shows Anti-HIV reverse transcriptase activity, cytokine-inducing activity and antiproliferative activity on tumor cell lines); Bos taurus [Fang 2010b]
- L-1-chloro-3-[4-tosylamido]-4-phenyl-2-butanone; Zabrotes subfasciatus [Magalhaes 2007]
- L-1-chloro-3-tosylamido-4-phenyl-2-butanone; Streptomyces griseus [Olafson 1975]
- L-Lys-L-Cys-L-Thr-Nlys-L-Ser-L-Ile-L-Pro-L-Pro-L-Ile-L-Cys-L-Phe-L-Pro-L-Asp; Bos taurus [Legowska 2008]
- leech-derived tryptase inhibitor (i.e. LDTI, purely competitive inhibitor); Bos taurus [Erba 2000]
- LEKTI (the LEKI gene encodes a 15-domain serine proteinase inhibitor, disulfide bonds are important for LEKTI function, noncompetitive mechanism, expression and purification of human LEKTI gene in Sf9); Homo sapiens [Mitsudo 2003]
- leupeptin; Sus scrofa, Bos taurus, Sesamia nonagrioides, Homo sapiens, Sitophilus zeamais [Jeohn 1995, Liu 2007, Diaz-Mendoza 2007, Chen 2009, Silva 2010]
- leupeptin (0.1 mM, isoenzyme aT-I loses 97% of its activity, isoenzyme aT-II completely loses its activity); Engraulis japonicus [Ahsan 2001]
- leupeptin (IC50: 0.0002 mM); Bos taurus [Hijikata-Okunomiya 2000]
- Li+ (10 mM, 19% inhibition); Cirrhinus mrigala [Khangembam 2015]
- lily bulb trypsin inhibitor; Bos taurus [Zhang 2008b]
- Lima bean trypsin inhibitor; Rhynchophorus ferrugineus, Sesamia nonagrioides [Muhlia-Almazan 2008]
- Lima bean trypsin inhibitor (0.002 mM, 7.9% residual activity); Channa argus [Zhou 2012]
- LKGCWTKSIPPKPCFGK; Bos taurus [Li 2008]
- Locusta migratoria protease inhibitor 1 (strong inhibition); Fusarium oxysporum [Leone 2008]
- Locusta migratoria protease inhibitor 3 (strong inhibition, the inhibitor interacts with trypsin through the reactive site P3-P4' and the P10-P6 residues); Fusarium oxysporum [Leone 2008]
- low-molecular-mass trypsin inhibitor inhibitor type-2 (from Sinapis alba, inhibitor consists of a peptide mixture, displaying Ile or Arg at position 43, Trp or kynurenine at position 44, and C-terminal ragged ends); Bos taurus [Ruoppolo 2000]
- m-amidinosalicylidene-L-alaninato(aqua)copper(II); Bos taurus [Toyota 2001]
- m-amidinosalicylidene-L-alaninato(aqua)copper(II) hydrochloride; Bos taurus [Iyaguchi 2010]
- m-guanidinosalicylidene-L-alaninato(aqua)copper(II); Bos taurus [Iyaguchi 2010]
- Mg2+ (10 mM, 21.6% inhibition); Cirrhinus mrigala [Khangembam 2015]
- Mg2+ (24% inhibition at 5 mM); Boops boops [Barkia 2009]
- Mn2+; Sardinella aurita [Ben Khaled 2011]
- Mn2+ (34.5% inhibition at 5 mM); Sepia officinalis [Balti 2009]
- mung bean trypsin inhibitor (0.003 mM, 3.6% residual activity); Channa argus [Zhou 2012]
- mung bean trypsin inhibitor (synthesis and inhibitory activity of mutant inhibitor variants expressed in Escherichia coli, overview); Bos taurus [Qi 2010]
- mustard trypsin inhibitor 2; Bos taurus [Yang 2009]
- mustard trypsin inhibitor 2 (80% of trypsin activity can be inhibited by 42 nM mustard trypsin inhibitor 2); Plutella xylostella [Yang 2009]
- mustard trypsin inhibitor II (inhibition of HzTrypsin-C, no inhibition of HzTrypsin-S); Helicoverpa zea [Volpicella 2003]
- N-alpha-p-tosyl-L-lysine chloromethyl ketone (10 mM, 99.67% inhibition); Cirrhinus mrigala [Khangembam 2015]
- N-alpha-p-tosyl-L-lysine chloromethyl ketone (85.4% inhibition); Pterygoplichthys disjunctivus [Villalba-Villalba 2013]
- N-alpha-tosyl-L-Lys-chloromethyl ketone (complete inhibition at 1 mM); Colossoma macropomum [Marcuschi 2010]
- N-alpha-tosyl-L-lysine chlormethylketone (less than 50% inhibition of isozyme TryIII by the trypsin-specific inhibitor N-alpha-tosyl-L-lysine chlormethylketone); Cancer pagurus [Hehemann 2008]
- N-alpha-tosyl-L-lysine chloromethyl ketone; Sitophilus zeamais [Silva 2010]
- N-alpha-tosyl-L-lysine-chloromethylketone (complete inhibition at 5 mM); Lutjanus vitta [Khantaphant 2010]
- N-p-tosyl-L-lysine chloromethyl ketone (5 mM, 83% inhibition); Epinephelus coioides [Liu 2011]
- N-p-tosyl-L-lysine chloromethyl ketone (88% inhibition at 5 mM); Mustelus mustelus [Bougatef 2010]
- N-p-tosyl-L-lysine chloromethyl ketone (89% inhibition at 0.1 mM); Plodia interpunctella [Amorim 2008]
- N-p-tosyl-L-lysine chloromethyl ketone (complete inhibition at 5 mM); Sarda sarda [Klomklao 2007]
- N-p-tosyl-lysine chloroketone; Daphnia magna, Thunnus tonggol, Anticarsia gemmatalis, Ephestia kuehniella [von Elert 2004, Klomklao 2006a, Macedo 2010]
- N-tosyl-L-lysine chloromethyl ketone (82.9% inhibition at 5 mM); Epinephelus coioides [Liu 2011]
- N-tosyl-L-lysine-chloromethyl ketone (82% inhibition at 5 mM); Gadus chalcogrammus [Kishimura 2007]
- N-tosyl-L-lysine-chloromethyl ketone (complete inhibition); Thunnus albacares [Klomklao 2006b]
- N-tosyl-L-phenyl-alanine-chloromethyl ketone (11% inhibition at 1mg/ml); Gadus chalcogrammus [Kishimura 2007]
- N-tosyl-L-phenylalanine-chloromethyl ketone (5.34% inhibition at 5 mM); Sarda sarda [Klomklao 2007]
- Na+ (10 mM, 21% inhibition); Cirrhinus mrigala [Khangembam 2015]
- Na-p-tosyl-L-lysine chloromethyl ketone hydrochloride (inhibits trypsin specifically and irreversibly, 40% reduced activity in the presence of 1 mM Na-p-tosyl-L-lysine chloromethyl ketone hydrochloride); Drosophila melanogaster [Pilpel 2008]
- NaCl (60% inhibition at 30% NaCl); Sepia officinalis [Balti 2009]
- NaCl (60& inhibition at 35% NaCl); Boops boops [Barkia 2009]
- NaCl (69% inhibition at 0.6 M); Epinephelus coioides [Liu 2011]
- NaCl (activity decreases with increasing NaCl concentrations (0-30%)); Thunnus albacares [Klomklao 2006b]
- NaCl (enzyme activity continuously decreases to 50% of maximal activity with increasing NaCl concentration of 0-30%); Mustelus mustelus [Bougatef 2010]
- NaCl (enzyme activity continuously decreases with increasing NaCl concentration of 0-30%); Albatrossia pectoralis [Klomklao 2009]

References:
[Valaitis 1995] Valaitis, A. Gypsy moth midgut proteinases: purification and characterization of luminal trypsin, elastase and the brush border membrane leucine aminopeptidase (1995), Insect Biochem. Mol. Biol., 25, 139-149.
[Compton 1986] Compton, P.D.; Coll, R.J.; Fink, A.L. Effects of methanol cryosolvents on the structural and catalytic properties of bovine trypsin (1986), J. Biol. Chem., 261, 1248-1252.
[Olafson 1975] Olafson, R.W.; Smilie, L.B. Enzymic and physicochemical properties of Streptomyces griseus trypsin (1975), Biochemistry, 14, 1161-1167.
[Ohlsson 1973] Ohlsson, K.; Tegner, H. Anionic and cationic dog trypsin. Isolation and partial characterization (1973), Biochim. Biophys. Acta, 317, 328-337.
[Jeohn 1995] Jeohn, G.H.; Serizawa, S.; Iwamatsu, A.; Takahashi, K. Isolation and characterization of gastric trypsin from the microsomal fraction of porcine gastric antral mucosa (1995), J. Biol. Chem., 270, 14748-14755.
[Shtelzer 1992] Shtelzer, S.; Rappoport, S.; Avnir, D.; Ottolenghi, M.; Braun, S. Properties of trypsin and of acid phosphatase immobilized in sol-gel glass matrices (1992), Biotechnol. Appl. Biochem., 15, 227-235.
[Mitsudo 2003] Mitsudo, K.; Jayakumar, A.; Henderson, Y.; Frederick, M.J.; Kang, Y.; Wang, M.; El-Naggar, A.K.; Clayman, G.L. Inhibition of serine proteinases plasmin, trypsin, subtilisin A, cathepsin G, and elastase by LEKTI: a kinetic analysis (2003), Biochemistry, 42, 3874-3881.
[Page 2003] Page, M.J.; Wong, S.L.; Hewitt, J.; Strynadka, N.C.; MacGillivray, R.T. Engineering the primary substrate specificity of Streptomyces griseus trypsin (2003), Biochemistry, 42, 9060-9066.
[Erba 2000] Erba, F.; Fiorucci, L.; Sommerhoff, C.P.; Coletta, M.; Ascoli, F. Kinetic and thermodynamic analysis of leech-derived tryptase inhibitor interaction with bovine tryptase and bovine trypsin (2000), Biol. Chem., 381, 1117-1122.
[Rauh 2002] Rauh, D.; Reyda, S.; Klebe, G.; Stubbs, M.T. Trypsin mutants for structure-based drug design: expression, refolding and crystallisation (2002), Biol. Chem., 383, 1309-1314.
[Ruoppolo 2000] Ruoppolo, M.; Amoresano, A.; Pucci, P.; Pascarella, S.; Polticelli, F.; Trovato, M.; Menegatti, E.; Ascenzi, P. Characterization of five new low-molecular-mass trypsin inhibitors from white mustard (Sinapis alba L.) seed (2000), Eur. J. Biochem., 267, 6486-6492.
[Volpicella 2003] Volpicella, M.; Ceci, L.R.; Cordewener, J.; America, T.; Gallerani, R.; Bode, W.; Jongsma, M.A.; Beekwilder, J. Properties of purified gut trypsin from Helicoverpa zea, adapted to proteinase inhibitors (2003), Eur. J. Biochem., 270, 10-19.
[Hijikata-Okunomiya 2000] Hijikata-Okunomiya, A.; Tamao, Y.; Kikumoto, R.; Okamoto, S. Selective inhibition of trypsin by (2R,4R)-4-phenyl-1-[Nalpha-(7-methoxy-2-naphthalenesulfonyl)-L-arginyl]-2-piperidinecarboxylic acid (2000), J. Biol. Chem., 275, 18995-18999.
[Toyota 2001] Toyota, E.; Ng, K.K.; Sekizaki, H.; Itoh, K.; Tanizawa, K.; James, M.N. X-ray crystallographic analyses of complexes between bovine beta-trypsin and Schiff base copper(II) or iron(III) chelates (2001), J. Mol. Biol., 305, 471-479.
[Dullweber 2001] Dullweber, F.; Stubbs, M.T.; Musil, D.; Sturzebecher, J.; Klebe, G. Factorising ligand affinity: a combined thermodynamic and crystallographic study of trypsin and thrombin inhibition (2001), J. Mol. Biol., 313, 593-614.
[Reyda 2003] Reyda, S.; Sohn, C.; Klebe, G.; Rall, K.; Ullmann, D.; Jakubke, H.D.; Stubbs, M.T. Reconstructing the binding site of factor Xa in trypsin reveals ligand-induced structural plasticity (2003), J. Mol. Biol., 325, 963-977.
[Ahsan 2001] Ahsan, M.N.; Watabe, S. Kinetic and structural properties of two isoforms of trypsin isolated from the viscera of Japanese anchovy, Engraulis japonicus (2001), J. Protein Chem., 20, 49-58.
[Mello 2002] Mello, G.C.; Oliva, M.L.V.; Sumikawa, J.T.; Machado, O.L.T.; Marangoni, S.; Novello, J.C.; Macedo, M.L.R. Purification and characterization of a new trypsin inhibitor from Dimorphandra mollis seeds (2002), J. Protein Chem., 20, 625-632.
[Leiros 2004] Leiros, H.K.S.; Brandsdal, B.O.; Andersen, O.A.; Os, V.; Leiros, I.; Helland, R.; Otlewski, J.; Willassen, N.P.; Smalas, A.O. Trypsin specificity as elucidated by LIE calculations, X-ray structures, and association constant measurements (2004), Protein Sci., 13, 1056-1070.
[Cuccioloni 2004] Cuccioloni, M.; Sparapani, L.; Amici, M.; Lupidi, G.; Eleuteri, A.M.; Angeletti, M. Kinetic and equilibrium characterization of the interaction between bovine trypsin and I-ovalbumin (2004), Biochim. Biophys. Acta, 1702, 199-207.
[Sienczyk 2006] Sienczyk, M.; Oleksyszyn, J. Inhibition of trypsin and urokinase by Cbz-amino(4-guanidinophenyl)methanephosphonate aromatic ester derivatives: the influence of the ester group on their biological activity (2006), Bioorg. Med. Chem. Lett., 16, 2886-2890.
[Castillo-Yanez 2005] Castillo-Yanez, F.J.; Pacheco-Aguilar, R.; Garcia-Carreno, F.L.; Navarrete-Del Toro, M.d. Isolation and characterization of trypsin from pyloric caeca of Monterey sardine Sardinops sagax caerulea (2005), Comp. Biochem. Physiol. B, 140B, 91-98.
[Kurtovic 2006] Kurtovic, I.; Marshall, S.N.; Simpson, B.K. Isolation and characterization of a trypsin fraction from the pyloric ceca of chinook salmon (Oncorhynchus tshawytscha) (2006), Comp. Biochem. Physiol. B, 143, 432-440.
[von Elert 2004] von Elert, E.; Agrawal, M.K.; Gebauer, C.; Jaensch, H.; Bauer, U.; Zitt, A. Protease activity in gut of Daphnia magna: evidence for trypsin and chymotrypsin enzymes (2004), Comp. Biochem. Physiol. B Biochem. Mol. Biol., 137, 287-296.
[Klomklao 2006a] Klomklao, S.; Benjakul, S.; Visessanguan, W.; Kishimura, H.; Simpson, B.K. Purification and characterization of trypsin from the spleen of Tongol tuna (Thunnus tonggol) (2006), J. Agric. Food Chem., 54, 5617-5622.
[Schmidt 2005b] Schmidt, A.E.; Chand, H.S.; Cascio, D.; Kisiel, W.; Bajaj, S.P. Crystal structure of Kunitz domain 1 (KD1) of tissue factor pathway inhibitor-2 in complex with trypsin. Implications for KD1 specificity of inhibition (2005), J. Biol. Chem., 280, 27832-27838.
[Liu 2007] Liu, X.; Broshears, W.C.; Reilly, J.P. Probing the structure and activity of trypsin with amidination (2007), Anal. Biochem., 367, 13-19.
[Magalhaes 2007] Magalhaes, C.P.; Fragoso, R.R.; Souza, D.S.; Barbosa, A.E.; Silva, C.P.; Finardi-Filho, F.; da Silva, M.C.; Rocha, T.L.; Franco, O.L.; Grossi-de-Sa, M.F. Molecular and structural characterization of a trypsin highly expressed in larval stage of Zabrotes subfasciatus (2007), Arch. Insect Biochem. Physiol., 66, 169-182.
[Klomklao 2006b] Klomklao, S.; Benjakul, S.; Visessanguan, W.; Kishimura, H.; Simpson, B.K.; Saeki, H. Trypsins from yellowfin tuna (Thunnus albacores) spleen: purification and characterization (2006), Comp. Biochem. Physiol. B Biochem. Mol. Biol., 144, 47-56.
[Kishimura 2007] Kishimura, H.; Klomklao, S.; Benjakul, S.; Chun, B. Characteristics of trypsin from the pyloric ceca of walleye pollock (Theragra chalcogramma) (2007), Food Chem., 106, 194-199.
[Klomklao 2007] Klomklao, S.; Benjakul, S.; Visessanguan, W.; Kishimura, H.; Simpson, B.K. 29 kDa trypsin from the pyloric ceca of Atlantic bonito (Sarda sarda): recovery and characterization (2007), J. Agric. Food Chem., 55, 4548-4553.
[Diaz-Mendoza 2007] Diaz-Mendoza, M.; Farinos, G.P.; Castanera, P.; Hernandez-Crespo, P.; Ortego, F. Proteolytic processing of native Cry1Ab toxin by midgut extracts and purified trypsins from the Mediterranean corn borer Sesamia nonagrioides (2007), J. Insect Physiol., 53, 428-435.
[Legowska 2009] Legowska, A.; Debowski, D.; Lesner, A.; Wysocka, M.; Rolka, K. Introduction of non-natural amino acid residues into the substrate-specific P(1) position of trypsin inhibitor SFTI-1 yields potent chymotrypsin and cathepsin G inhibitors (2009), Bioorg. Med. Chem., 17, 3302-3307.
[Cheung 2009] Cheung, A.H.; Wong, J.H.; Ng, T.B. Trypsin-chymotrypsin inhibitors from Vigna mungo seeds (2009), Protein Pept. Lett., 16, 277-284.
[Leone 2008] Leone, P.; Roussel, A.; Kellenberger, C. Structure of Locusta migratoria protease inhibitor 3 (LMPI-3) in complex with Fusarium oxysporum trypsin (2008), Acta Crystallogr. Sect. D, 64, 1165-1171.
[Krenkova 2009] Krenkova, J.; Lacher, N.A.; Svec, F. Highly efficient enzyme reactors containing trypsin and endoproteinase LysC immobilized on porous polymer monolith coupled to MS suitable for analysis of antibodies (2009), Anal. Chem., 81, 2004-2012.
[Lemeire 2008] Lemeire, E.; Borovsky, D.; Van Camp, J.; Smagghe, G. Effect of Ace inhibitors and TMOF on growth, development, and trypsin activity of larval Spodoptera littoralis (2008), Arch. Insect Biochem. Physiol., 69, 199-208.
[Hehemann 2008] Hehemann, J.H.; Redecke, L.; Murugaiyan, J.; von Bergen, M.; Betzel, C.; Saborowski, R. Autoproteolytic stability of a trypsin from the marine crab Cancer pagurus (2008), Biochem. Biophys. Res. Commun., 370, 566-571.
[Chen 2009] Chen, N.; Zou, J.; Wang, S.; Ye, Y.; Huang, Y.; Gadda, G.; Yang, J.J. Designing protease sensors for real-time imaging of trypsin activation in pancreatic cancer cells (2009), Biochemistry, 48, 3519-3526.
[Li 2008] Li, J.; Wu, J.; Wang, Y.; Xu, X.; Liu, T.; Lai, R.; Zhu, H. A small trypsin inhibitor from the frog of Odorrana grahami (2008), Biochimie, 90, 1356-1361.
[Yang 2008] Yang, L.; Dong, W.; He, J.; Ren, X.; Yan, W. Expression and purification of natural N-terminal recombinant bovine pancreatic trypsin inhibitor from Pichia pastoris (2008), Biol. Pharm. Bull., 31, 1680-1685.
[Oda 2008] Oda, A.; Yamaotsu, N.; Hirono, S.; Takahashi, O. Brownian dynamics simulations of a wild type and mutants of bovine pancreatic trypsin inhibitors (2008), Biol. Pharm. Bull., 31, 2182-2186.
[Legowska 2008] Legowska, A.; Bulak, E.; Wysocka, M.; Jaskiewicz, A.; Lesner, A.; Debowski, D.; Rolka, K. Peptomeric analogues of trypsin inhibitor SFTI-1 isolated from sunflower seeds (2008), Bioorg. Med. Chem., 16, 5644-5652.
[Izumikawa 2008] Izumikawa, N.; Nishikori, S.; Vestergaard, M.; Hamada, T.; Hagihara, Y.; Yumoto, N.; Shiraki, K.; Takagi, M. Effect of phospholipids on conformational structure of bovine pancreatic trypsin inhibitor (BPTI) and its thermolabile mutants (2008), Biopolymers, 89, 873-880.
[Zhang 2008a] Zhang, Y.; Kouzuma, Y.; Miyaji, T.; Yonekura, M. Purification, characterization, and cDNA cloning of a Bowman-Birk type trypsin inhibitor from Apios americana Medikus tubers (2008), Biosci. Biotechnol. Biochem., 72, 171-178.
[Pilpel 2008] Pilpel, N.; Nezer, I.; Applebaum, S.W.; Heifetz, Y. Mating-increases trypsin in female Drosophila hemolymph (2008), Insect Biochem. Mol. Biol., 38, 320-330.
[Yang 2009] Yang, L.; Fang, Z.; Dicke, M.; van Loon, J.J.; Jongsma, M.A. The diamondback moth, Plutella xylostella, specifically inactivates Mustard Trypsin Inhibitor 2 (MTI2) to overcome host plant defence (2009), Insect Biochem. Mol. Biol., 39, 55-61.
[Amorim 2008] Amorim, T.M.; Macedo, L.L.; Uchoa, A.F.; Oliveira, A.S.; Pitanga, J.C.; Macedo, F.P.; Santos, E.A.; de Sales, M.P. Proteolytic digestive enzymes and peritrophic membranes during the development of Plodia interpunctella (Lepidoptera: Piralidae): targets for the action of soybean trypsin inhibitor (SBTI) and chitin-binding vicilin (EvV) (2008), J. Agric. Food Chem., 56, 7738-7745.
[Muhlia-Almazan 2008] Muhlia-Almazan, A.; Sanchez-Paz, A.; Garcia-Carreno, F.L. Invertebrate trypsins: a review (2008), J. Comp. Physiol. B, 178, 655-672.
[Jung 2008] Jung, H.J.; Jeong, K.S.; Lee, D.G. Effective antibacterial action of tat (47-58) by increased uptake into bacterial cells in the presence of trypsin (2008), J. Microbiol. Biotechnol., 18, 990-996.
[Demaude 2009] Demaude, J.; Leveque, M.; Chaumaz, G.; Eutamene, H.; Fioramonti, J.; Bueno, L.; Ferrier, L. Acute stress increases colonic paracellular permeability in mice through a mast cell-independent mechanism: Involvement of pancreatic trypsin (2009), Life Sci., 84, 847-852.
[Zhang 2009] Zhang, B.; Wang, D.F.; Fan, Y.; Zhang, L.; Luo, Y. Affinity purification of trypsin inhibitor with anti-Aspergillus flavus activity from cultivated and wild soybean (2009), Mycopathologia, 167, 163-171.
[Koistinen 2009] Koistinen, H.; Koistinen, R.; Zhang, W.M.; Valmu, L.; Stenman, U.H. Nexin-1 inhibits the activity of human brain trypsin (2009), Neuroscience, 160, 97-102.
[Christy 2009] Christy, L.A.; Arvinth, S.; Saravanakumar, M.; Kanchana, M.; Mukunthan, N.; Srikanth, J.; Thomas, G.; Subramonian, N. Engineering sugarcane cultivars with bovine pancreatic trypsin inhibitor (aprotinin) gene for protection against top borer (Scirpophaga excerptalis Walker) (2009), Plant Cell Rep., 28, 175-184.
[Zhang 2008b] Zhang, X.; Wang, H.; Ng, T.B. Isolation and characterization of a novel trypsin inhibitor from fresh lily bulbs (2008), Planta Med., 74, 546-550.
[Islam 2008] Islam, M.M.; Sohya, S.; Noguchi, K.; Yohda, M.; Kuroda, Y. Crystal structure of an extensively simplified variant of bovine pancreatic trypsin inhibitor in which over one-third of the residues are alanines (2008), Proc. Natl. Acad. Sci. USA, 105, 15334-15339.
[Larsen 2008] Larsen, A.K.; Seternes, O.M.; Larsen, M.; Aasmoe, L.; Bang, B. Salmon trypsin stimulates the expression of interleukin-8 via protease-activated receptor-2 (2008), Toxicol. Appl. Pharmacol., 230, 276-282.
[Macedo 2010] Macedo, M.L.; Durigan, R.A.; da Silva, D.S.; Marangoni, S.; Freire, M.G.; Parra, J.R. Adenanthera pavonina trypsin inhibitor retard growth of Anagasta kuehniella (Lepidoptera: Pyralidae) (2010), Arch. Insect Biochem. Physiol., 73, 213-231.
[Marcuschi 2010] Marcuschi, M.; Esposito, T.S.; Machado, M.F.; Hirata, I.Y.; Machado, M.F.; Silva, M.V.; Carvalho, L.B.; Oliveira, V.; Bezerra, R.S. Purification, characterization and substrate specificity of a trypsin from the Amazonian fish tambaqui (Colossoma macropomum) (2010), Biochem. Biophys. Res. Commun., 396, 667-673.
[Fang 2010a] Fang, E.F.; Wong, J.H.; Bah, C.S.; Lin, P.; Tsao, S.W.; Ng, T.B. Bauhinia variegata var. variegata trypsin inhibitor: from isolation to potential medicinal applications (2010), Biochem. Biophys. Res. Commun., 396, 806-811.
[Appavou 2009] Appavou, M.S.; Gibrat, G.; Bellissent-Funel, M.C. Temperature dependence on structure and dynamics of Bovine Pancreatic Trypsin Inhibitor (BPTI): a neutron scattering study (2009), Biochim. Biophys. Acta, 1794, 1398-1406.
[Iyaguchi 2010] Iyaguchi, D.; Kawano, S.; Takada, K.; Toyota, E. Structural basis for the design of novel Schiff base metal chelate inhibitors of trypsin (2010), Bioorg. Med. Chem., 18, 2076-2080.
[Silva 2010] Silva, L.B.; Reis, A.P.; Pereira, E.J.; Oliveira, M.G.; Guedes, R.N. Partial purification and characterization of trypsin-like proteinases from insecticide-resistant and -susceptible strains of the maize weevil, Sitophilus zeamais (2010), Comp. Biochem. Physiol. B, 155, 12-19.
[Qi 2010] Qi, R.F.; Liu, Z.X.; Xu, S.Q.; Zhang, L.; Shao, X.X.; Chi, C.W. Small peptides derived from the Lys active fragment of the mung bean trypsin inhibitor are fully active against trypsin (2010), FEBS J., 277, 224-232.
[Barkia 2009] Barkia, A.; Bougatef, A.; Nasri, R.; Fetoui, E.; Balti, R.; Nasri, M. Trypsin from the viscera of Bogue (Boops boops): isolation and characterisation (2009), Fish Physiol. Biochem., 36, 893-902.
[Balti 2009] Balti, R.; Barkia, A.; Bougatef, A.; Ktari, N.; Nasri, M. A heat-stable trypsin from the hepatopancreas of the cuttlefish (Sepia officinalis): Purification and characterisation (2009), Food Chem., 113, 146-154.
[Jellouli 2009] Jellouli, K.; Bougatef, A.; Daassi, D.; Balti, R.; Barkia, A.; Nasri, M. New alkaline trypsin from the intestine of Grey triggerfish (Balistes capriscus) with high activity at low temperature: purification and characterisation (2009), Food Chem., 116, 644-650.
[Guerrero-Beltran 2009] Guerrero-Beltran, J.; Estrada-Giron, Y.; Swanson, B.; Barbosa-Canovas, G. Pressure and temperature combination for inactivation of soymilk trypsin inhibitors (2009), Food Chem., 116, 676-679.
[Khantaphant 2010] Khantaphant, S.; Benjakul, S. Purification and characterization of trypsin from the pyloric caeca of brownstripe red snapper (Lutjanus vitta) (2010), Food Chem., 120, 658-664.
[Klomklao 2009] Klomklao, S.; Kishimura, H.; Benjakul, S. Trypsin from the pyloric ceca of pectoral rattail (Coryphaenoides pectoralis): purification and characterization (2009), J. Agric. Food Chem., 57, 7097-7103.
[Bougatef 2010] Bougatef, A.; Balti, R.; Nasri, R.; Jellouli, K.; Souissi, N.; Nasri, M. Biochemical properties of anionic trypsin acting at high concentration of NaCl purified from the intestine of a carnivorous fish: smooth hound (Mustelus mustelus) (2010), J. Agric. Food Chem., 58, 5763-5769.
[Fang 2010b] Fang, E.F.; Wong, J.H.; Ng, T.B. Thermostable Kunitz trypsin inhibitor with cytokine inducing, antitumor and HIV-1 reverse transcriptase inhibitory activities from Korean large black soybeans (2010), J. Biosci. Bioeng., 109, 211-217.
[Avanzo 2009] Avanzo, P.; Sabotic, J.; Anzlovar, S.; Popovic, T.; Leonardi, A.; Pain, R.H.; Kos, J.; Brzin, J. Trypsin-specific inhibitors from the basidiomycete Clitocybe nebularis with regulatory and defensive functions (2009), Microbiology, 155, 3971-3981.
[Garcia Boy 2009] Garcia Boy, R.; Mier, W.; Nothelfer, E.M.; Altmann, A.; Eisenhut, M.; Kolmar, H.; Tomaszowski, M.; Kraemer, S.; Haberkorn, U. Sunflower trypsin inhibitor 1 derivatives as molecular scaffolds for the development of novel peptidic radiopharmaceuticals (2009), Mol. Imaging Biol., 12, 377-385.
[Lahti 2009] Lahti, J.; Silverman, A.; Cochran, J. Interrogating and predicting tolerated sequence diversity in protein folds: Application to E. elaterium trypsin inhibitor-II cystine-knot miniprotein (2009), PLoS Comput. Biol., 5, e1000499.
[Cai 2011] Cai, Q.F.; Jiang, Y.K.; Zhou, L.G.; Sun, L.C.; Liu, G.M.; Osatomi, K.; Cao, M.J. Biochemical characterization of trypsins from the hepatopancreas of Japanese sea bass (Lateolabrax japonicus) (2011), Comp. Biochem. Physiol. B, 159, 183-189.
[Ben Khaled 2011] Ben Khaled, H.; Jellouli, K.; Souissi, N.; Ghorbel, S.; Barkia, A.; Nasri, M. Purification and characterization of three trypsin isoforms from viscera of sardinelle (Sardinella aurita) (2011), Fish Physiol. Biochem., 37, 123-133.
[Liu 2011] Liu, C.H.; Shiu, Y.L.; Hsu, J.L. Purification and characterization of trypsin from the pyloric ceca of orange-spotted grouper, Epinephelus coioides (2011), Fish Physiol. Biochem., 38, 837-848.
[Zhou 2012] Zhou, L.; Ruan, M.; Cai, Q.; Liu, G.; Sun, L.; Su, W.; Cao, M. Purification, characterization and cDNA cloning of a trypsin from the hepatopancreas of snakehead (Channa argus) (2012), Comp. Biochem. Physiol. B, 161, 247-254.
[Unajak 2012] Unajak, S.; Meesawat, P.; Paemanee, A.; Areechon, N.; Engkagul, A.; Kovitvadhi, U.; Kovitvadhi, S.; Rungruangsak-Torrissen, K.; Choowongkomon, K. Characterisation of thermostable trypsin and determination of trypsin isozymes from intestine of Nile tilapia (Oreochromis niloticus L.) (2012), Food Chem., 134, 1533-1541.
[Villalba-Villalba 2013] Villalba-Villalba, A.G.; Ramirez-Suarez, J.C.; Valenzuela-Soto, E.M.; Sanchez, G.G.; Ruiz, G.C.; Pacheco-Aguilar, R. Trypsin from viscera of vermiculated sailfin catfish, Pterygoplichthys disjunctivus, Weber, 1991: its purification and characterization (2013), Food Chem., 141, 940-945.
[Khangembam 2015] Khangembam, B.K.; Chakrabarti, R. Trypsin from the digestive system of carp Cirrhinus mrigala: purification, characterization and its potential application (2015), Food Chem., 175, 386-394.
[Wang 2014] Wang, Y.Q.; Zhang, H.M. Effects of bisphenol S on the structures and activities of trypsin and pepsin (2014), J. Agric. Food Chem., 62, 11303-11311.